ZNF496: innate immunity interactions
Curated in InnateDB. Organism: Homo sapiens.

- ZNF397 interacts with ZNF496 (physical association). anti tag coimmunoprecipitation, epithelial cell, embryonic kidney cell line, PMID 26186194
- ZNF496 interacts with ARR3 (physical association). pull down, T cell, embryonic kidney cell line, PMID 16189514; affinity chromatography technology, PMID 16189514; two hybrid, PMID 25416956
- ZSCAN1 interacts with ZNF496 (physical association). anti tag coimmunoprecipitation, epithelial cell, embryonic kidney cell line, PMID 26186194